EC 3.4.21.1: chymotrypsin

Other names: alpha-chymotrypsin; chymotrypsin A; chymotrypsin B
Class: Hydrolases (EC 3.-.-.-) > Acting on peptide bonds (peptidases) (EC 3.4.-.-) > Serine endopeptidases (EC 3.4.21.-)
Reaction catalysed:
- Preferential cleavage: Tyr-|-Xaa, Trp-|-Xaa, Phe-|-Xaa, Leu-|-Xaa
Comments:
- Belongs to peptidase family S1.
- Formerly EC 3.4.4.5 and EC 3.4.4.6.

Swiss-Prot proteins (19 in 14 organisms):
- Anopheles gambiae (African malaria mosquito): CHYM1 (Q27289), CHYM2 (Q17025)
- Bos taurus (Bovine): P00766, P00767
- Canis lupus familiaris (Dog) (Canis familiaris): CTRB1 (P04813)
- Gadus morhua (Atlantic cod): P47796, P80646
- Homo sapiens (Human): CTRB1 (P17538), CTRB2 (Q6GPI1)
- Lumbricus terrestris (Common earthworm): P84310
- Mus musculus (Mouse): Ctrb1 (Q9CR35)
- Penaeus monodon (Giant tiger prawn): P35002
- Penaeus vannamei (Whiteleg shrimp) (Litopenaeus vannamei): Q00871, P36178
- Phaedon cochleariae (Mustard beetle): O97398
- Rattus norvegicus (Rat): Ctrb1 (P07338)
- Solenopsis invicta (Red imported fire ant) (Solenopsis wagneri): Q7SIG2
- Vespa crabro (European hornet): P00769
- Vespa orientalis (Oriental hornet): P00768
